Regulatory module: Module M20.11: ion transport
Species: Pseudomonas aeruginosa PAO1
Database: Abasy Atlas
Enriched processes: ion transport (GO:0006811, q = 3.8e-02); transmembrane transport (GO:0055085, q = 4.0e-03)
Method: natural decomposition of the regulatory network into locally independent modules

Genes:
- cmpX: hypothetical protein
- oprF: porin
